Organism: Clostridium botulinum A str. ATCC 3502
Source: RegPrecise 3
Regulator type: RNA regulatory element
Size: 1 genes in 1 operons
Method: comparative genomics reconstruction; positions are relative to the first gene's start codon

Regulated operons:
- folT. Element: ACAGAGTAGGTAATC... at -195 (score 70.5). Genes: folT (CBO0790): Substrate-specific component FolT of folate ECF transporter.

Regulon: THF regulon
Biological process: Folate metabolism
Effector: Tetrahydrofolate
Regulator family: RF01831
Regulog: THF - Clostridiaceae
